Schematic model of crosstalk between PPARG and Wnt-5a signaling in MSC
PPAR-γ Signaling Crosstalk in Mesenchymal Stem Cells. Ichiro Takada, et al. PPAR Res. 2010;2010:341671. PMC2913631, F3

Schematic model of crosstalk between PPAR-γ and Wnt-5a signaling in MSC. NLK activated by the Wnt5a signaling pathway phosphorylates SETDB1 and forms a complex with PPAR-γ/RXR and chromodomain containing protein 7 (CHD7).

Possible Mus musculus genes, matched automatically to the figure's text: H3, ac, Chd7, Nlk, Tab2, Setdb1
